Reaction: Phytosphingosine + C26-CoA <-> Coenzyme A + Phytoceramide (SABIO-RK)
Pathways: Metabolic pathways; Sphingolipid metabolism
KEGG Reaction: R06527